EC 1.14.11.5: 5-hydroxymethyluracil,2-oxoglutarate dioxygenase (BRENDA)
Class: Oxidoreductases > Acting on paired donors, with incorporation or reduction of molecular oxygen > With 2-oxoglutarate as one donor, and incorporation of one atom of oxygen into each donor
deleted, included in EC 1.14.11.6